ZNF696: pathway-derived functional interactions
Reactome functional interaction network. Organism: Homo sapiens.

ZNF696 is acted on by [expression control] E2F1, ELK4, GABPA, SP2.